Pathway: AMP biosynthesis via salvage pathway
Organism: Campylobacter jejuni subsp. jejuni serotype O:6 (strain 81116 / NCTC 11828)

Class: Purine metabolism

Sub-pathway: AMP from ADP
Step 1 of 1: Adenylate kinase, gene adk (C8J_0598), UniProt A8FL60, EC 2.7.4.3
  AMP + ATP = 2 ADP [RHEA:12973]
  Location: Cytoplasm
  Evidence for the pathway: by sequence model

Sub-pathway: AMP from adenine
Step 1 of 1: Adenine phosphoribosyltransferase, gene apt (C8J_0864), UniProt A8FLX6, EC 2.4.2.7
  AMP + diphosphate = 5-phospho-alpha-D-ribose 1-diphosphate + adenine [RHEA:16609]
  Location: Cytoplasm
  Evidence for the pathway: by sequence model
